C-C chemokine receptor type 9
KEGG ortholog K04184
Symbol: CCR9, CDw199

Pathways:
- Cytokine-cytokine receptor interaction (map04060)
- Viral protein interaction with cytokine and cytokine receptor (map04061)
- Chemokine signaling pathway (map04062)
- Intestinal immune network for IgA production (map04672)

Functional classification:
- KEGG Orthology (KO) > Brite Hierarchies > Protein families: signaling and cellular processes > G protein-coupled receptors
- KEGG Orthology (KO) > Brite Hierarchies > Protein families: signaling and cellular processes > Cytokine receptors
- KEGG Orthology (KO) > Brite Hierarchies > Protein families: signaling and cellular processes > CD molecules
- G protein-coupled receptors > Rhodopsin family > Chemokine > CC Chemokine
- Cytokine receptors > Chemokine receptors > CC Chemokine
- CD molecules > Proteins

Genes in model organisms:
- Homo sapiens (human): CCR9
- Mus musculus (house mouse): Ccr9
- Rattus norvegicus (rat): Ccr9
- Danio rerio (zebrafish): ccr9b, ccr9a

Cross-references:
- GO: 0016493

References:
- Zaballos A et al. Cutting edge: identification of the orphan chemokine receptor GPR-9-6 as CCR9, the receptor for the chemokine TECK. J Immunol 162:5671-5 (1999)
